Xpc (MGI:MGI:103557)
GO-CAM causal activity model. Organism: Mus musculus.

Annotated activities:
- Xpc acts causally upstream of or within DNA repair [PMID 12555660]
- Xpc acts causally upstream of or within response to UV-B [PMID 15010313]
- Xpc acts causally upstream of or within nucleotide-excision repair [PMID 9067411]
- Xpc acts causally upstream of or within mitotic intra-S DNA damage checkpoint signaling [PMID 15533840]
- Xpc acts causally upstream of or within DNA damage response [PMID 15010313]
Other statements:
- Xpc (located in nucleus) [PMID 12815074]